SynGO synapse annotation of Slitrk3
GO-CAM causal activity model. Organism: Mus musculus.
Rationale: Figure 1: "Slitrk3 selectively induces functional inhibitory presynaptic differentiation in coculture" Fig.3: "Slitrk3 knockdown decreases the density of inhibitory synapses in hippocampal culture" Fig.4: "Slitrk3-/- mice have reduced inhibitory synapse density in CA1 region of hippocampus" Fig.5: "Slitrk3-/- mice have reduced inhibitory synaptic transmission in CA1 of the hippocampus". Experimental description: - "Slitrk3 expressed in fibroblasts triggers only inhibitory presynaptic differentiation in contacting axons of cocultured rat hippocampal neurons. Recombinant Slitrk3 preferentially localizes to inhibitory postsynaptic sites." - Ephys is performed in WT and SLITRK3 KO mice. - "The full-length cDNAs for mouse Slitrk1 (clone ID: mKIAA1910), Slitrk2 (40060548), Slitrk3 (6844461), Slitrk4 (40096585), Slitrk6 (4832410J21) and human PTPδ (40027582) were purchased from Kazusa DNA Research Institute, "
Gene products: Slitrk3

Annotated activities:
1. activity of Slitrk3 [RNAi, cell-based assay, confocal microscopy, knockout, over expression analysis, patch-clamp recording: PMID 22286174]
   part of: regulation of presynapse assembly (occurs in GABA-ergic synapse (part of hippocampal formation)) [PMID 22286174]